P4HA1: innate immunity interactions
Curated in InnateDB. Organism: Homo sapiens.

Complex of 13 interactors (physical association). anti tag coimmunoprecipitation, epithelial cell, embryonic kidney cell line, PMID 21903422